# TCA Cycle (Ubiquinol-0) (SMP0002037, PW002023)

Organism: Escherichia coli
Category: Metabolite Pathway / Metabolic

## Description
The citric acid cycle (also named tricarboxylic acid (TCA) cycle or the Krebs cycle), is a collection of 9 enzyme-catalyzed chemical reactions that occur in all living cells undergoing aerobic respiration. The citric acid cycle itself was officially identified in 1937 by Hans Adolf Krebs, who received the Nobel Prize for this discovery in 1953. In eukaryotes, the citric acid cycle occurs in the mitochondria. In prokaryotes, the TCA cycle occurs in the cytoplasm. The TCA cycle starts with acetyl-CoA, which is the “fuel†for the entire cycle. This important molecule comes from the breakdown of glycogen (a stored form of glucose), fats, and many amino acids. At beginning, acetyl-CoA first transfers its 2-carbon acetyl group to the 4-carbon acceptor compound called oxaloacetate to form the 6-carbon compound (citrate) for which the cycle is named. The resulting citrate will have numbers of chemical transformations, whereby it loses one carboxyl group (leading to the 5-carbon compound called alpha-ketoglutarate) and then a second carboxyl group (leading to the 4-carbon compound called succinate). Succinate molecule is further oxidized to fumarate, then malate and finally oxaloacetate. The regeneration of the 4-carbon oxaloacetate, allows the TCA cycle to continue. Oxidation step generates energy that is transferring energy-rich electrons for NAD+ to form NADH in TCA cycle. Each acetyl group will generate 3 NADH in TCA cycle.

## Reactions
1. Water + Oxalacetic acid + Acetyl-CoA => Coenzyme A + Citric acid + Hydrogen Ion; enzyme: citrate synthase (gltA)
2. Citric acid => Water + cis-Aconitic acid; enzyme: Citrate hydro-lyase (acnB), Citrate hydro-lyase (cis-aconitate-forming) (acnA); EC 4.2.1.3
3. cis-Aconitic acid + Water => D-threo-Isocitric acid; enzyme: Citrate hydro-lyase (cis-aconitate-forming) (acnA), Citrate hydro-lyase (acnB)
4. NADP + D-threo-Isocitric acid => Oxoglutaric acid + Carbon dioxide + NADPH; enzyme: citrate dehydrogenase (icd); EC 1.1.1.42
5. Coenzyme A + Oxoglutaric acid + NAD => NADH + Succinyl-CoA + Carbon dioxide; enzyme: 2-oxoglutarate dehydrogenase (lpd, sucB, sucA); EC 1.2.4.2
6. Adenosine diphosphate + Succinyl-CoA + Phosphate => Coenzyme A + Succinic acid + Adenosine triphosphate; enzyme: succinyl-CoA synthetase (sucD, sucC); EC 6.2.1.5
7. Ubiquinone-0 + Succinic acid => Ubiquinol-0 + Fumaric acid; enzyme: succinate:quinone oxidoreductase (sdhA, sdhB, sdhD, sdhC)
8. Water + Fumaric acid => L-Malic acid; enzyme: fumarase hydratase (fumC, fumB, fumA); EC 4.2.1.2
9. L-Malic acid + NAD => NADH + Hydrogen Ion + Oxalacetic acid; enzyme: malate dehydrogenase (mdh); EC 1.1.1.37
10. Quinone + L-Malic acid => Oxalacetic acid + Hydroquinone; enzyme: Malate:quinone oxidoreductase (mqo)

## Linked pathways
ornithine metabolism (SMP00813); glycolysis and pyruvate dehydrogenase (SMP00807); Aspartate metabolism (SMP00809)

## Proteins
Aconitate hydratase 1 (acnA, P25516); lipoamide dehydrogenase (lpd, P0A9P0); succinate dehydrogenase, FeS subunit (sdhB, P07014); Fumarate hydratase class I, anaerobic (fumB, P14407); succinate:quinone oxidoreductase, FAD binding protein (sdhA, P0AC41); succinate dehydrogenase fumarate reductase, membrane anchor subunit (sdhD, P0AC44); succinate dehydrogenase (sdhC, P69054); Dihydrolipoyllysine-residue succinyltransferase component of 2-oxoglutarate dehydrogenase complex (sucB, P0AFG6); 2-oxoglutarate dehydrogenase E1 component (sucA, P0AFG3); Succinyl-CoA ligase [ADP-forming] subunit alpha (sucD, P0AGE9); Succinyl-CoA ligase [ADP-forming] subunit beta (sucC, P0A836); Fumarate hydratase class I, aerobic (fumA, P0AC33); Isocitrate dehydrogenase [NADP] (icd, P08200); Fumarate hydratase class II (fumC, P05042); Malate:quinone oxidoreductase (mqo, P33940); Citrate synthase monomer (gltA, P0ABH7); Malate dehydrogenase (mdh, P61889); Aconitate hydratase 2 (acnB, P36683)

## Metabolites
Acetyl-CoA; Adenosine diphosphate; Adenosine triphosphate; Carbon dioxide; Citric acid; Coenzyme A; D-threo-Isocitric acid; Fumaric acid; Hydrogen Ion; Hydroquinone; L-Malic acid; NAD; NADH; NADP; NADPH; Oxalacetic acid; Oxoglutaric acid; Phosphate; Quinone; Succinic acid; Succinyl-CoA; Ubiquinol-0; Ubiquinone-0; Water; cis-Aconitic acid

## References
PMID 13152052, PMID 3889909, PMID 3332995, PMID 9421904, PMID 1541275, PMID 9097039, PMID 8202364, PMID 9278503, PMID 16738553, PMID 9352899, PMID 3112144, PMID 8905232, PMID 6376123, PMID 6376124, PMID 6352260, PMID 3002435, PMID 9097040